Curated chemical-gene interactions, Comparative Toxicogenomics Database
Organism: Homo sapiens

Interactions in context:
- the compound affects the reaction [7-ketocholesterol results in increased activity of CASP3 protein] (PMID 12450566)
- the compound affects the reaction [cholest-5-en-3 beta,7 alpha-diol results in increased activity of CASP3 protein] (PMID 12450566)

Effects on cell and tissue processes:
- the compound affects cell population proliferation, in Prostate, Cell Line, Tumor (PMID 12368234)
- the compound affects cell population proliferation, in Colon, Caco-2 Cells (PMID 12368234)

Compound: beta-Tocopherol (MeSH D024503)
